isopropylamine degradation

Organisms with evidence: Pseudomonas sp. KIE171
Source: MetaCyc
The source copy stores no step order; order and directions below are inferred from shared metabolites.

Identifier: PWY-5736
Pathway class: Amide, Amidine, Amine, and Polyamine Degradation
Expected taxonomic range: Bacteria

Reaction steps:
1. isopropylamine + L-glutamate + ATP => H+ + γ-glutamyl-isopropylamide + ADP + phosphate (RXN-8940)
   enzyme: γ-glutamylisopropylamide synthetase [Pseudomonas sp. KIE171], encoded by ipuC (Q936T0)
2. γ-glutamyl-isopropylamide + oxygen + NAD(P)H + H+ => N-(γ-L-glutamyl)-L-alaninol + H2O + NAD(P)+ (RXN-8941)
   enzyme: γ-glutamyl-isopropylamide hydroxylase [Pseudomonas sp. KIE171], encoded by ipuA (Q936T2) + ipuB (Q936T1) + ipuD (Q936S9) + ipuE (Q936S8)
3. N-(γ-L-glutamyl)-L-alaninol + H2O => L-alaninol + L-glutamate (RXN-8942)
   enzyme: γ-glutamyl-L-1-hydroxyisopropylamide hydrolase [Pseudomonas sp. KIE171], encoded by ipuF (Q936S7)
4. L-alaninol => 1-propanal + ammonium (RXN-8944)
   no enzyme is linked to this step in the database
5. 1-propanal + H2O + NAD(P)+ => propanoate + NAD(P)H + 2 H+ (RXN-8946)
   enzyme: propanal:NAD(P)+ oxidoreductase [Pseudomonas sp. KIE171], encoded by ipuI (Q936S4), ipuH (Q936S5)
6. L-alaninol + NAD(P)+ => (S)-2-aminopropanal + NAD(P)H + H+ (RXN-8943)
   no enzyme is linked to this step in the database
   follows step 3
7. (S)-2-aminopropanal + H2O + NAD(P)+ => L-alanine + NAD(P)H + 2 H+ (RXN-8945)
   enzyme: L-2-aminopropionaldehyde:NAD(P)+ oxidoreductase [Pseudomonas sp. KIE171], encoded by ipuH (Q936S5), ipuI (Q936S4)

Genes (8): ipuC, ipuA, ipuB, ipuD, ipuE, ipuF, ipuI, ipuH
